Dissection of aorta
Organism: Homo sapiens
Source: DisGeNet, disease

Members (5):
1. AGT, COL1A1, SMAD3, TGFBR1, TGFBR2